Monogalactosyldiacylglycerol (1-(9Z,12Z,15Z)-octadecatrienoyl,2-hexadecanoyl, 18:3(9Z,12Z,15Z)/16:0) (cpd30383) in ModelSEED biochemistry

Formed in:
- H2O + Digalactosyldiacylglycerol (1-(9Z,12Z,15Z)-octadecatrienoyl,2-hexadecanoyl, 18:3(9Z,12Z,15Z)/16:0) <=> Galactose + Monogalactosyldiacylglycerol (1-(9Z,12Z,15Z)-octadecatrienoyl,2-hexadecanoyl, 18:3(9Z,12Z,15Z)/16:0) (rxn34909)
- 4 NADPH + O2 + Oxidizedferredoxin + Monogalactosyldiacylglycerol (1-(9Z,12Z)-octadecadienoyl,2-hexadecanoyl, 18:2(9Z,12Z)/16:0) <=> 2 H2O + 4 NADP + Reducedferredoxin + Monogalactosyldiacylglycerol (1-(9Z,12Z,15Z)-octadecatrienoyl,2-hexadecanoyl, 18:3(9Z,12Z,15Z)/16:0) (rxn34980)